Curated chemical-gene interactions, Comparative Toxicogenomics Database
Organism: Homo sapiens

Interactions in context:
- the compound inhibits the reaction [Paraquat results in increased cleavage of CASP3 protein] (PMID 33383311)
- the compound inhibits the reaction [Paraquat affects the localization of DIABLO protein modified form] (PMID 33383311)
- the compound inhibits the reaction [Paraquat affects the localization of HTRA2 protein] (PMID 33383311)
- the compound inhibits the reaction [Paraquat results in increased cleavage of PARP1 protein] (PMID 33383311)
- the compound inhibits the reaction [Paraquat results in increased expression of and affects the localization of PINK1 protein] (PMID 33383311)
- the compound inhibits the reaction [Paraquat results in increased phosphorylation of PRKN protein] (PMID 33383311)

Effects on cell and tissue processes:
- the compound inhibits the reaction [Paraquat results in increased apoptotic process], in Neurons, Cell Line, Tumor (PMID 33383311)
- the compound inhibits the reaction [Paraquat results in decreased cellular metabolic process], in Neurons, Cell Line, Tumor (PMID 33383311)
- the compound inhibits the reaction [Paraquat results in increased mitophagy], in Neurons, Cell Line, Tumor (PMID 33383311)
- the compound inhibits the reaction [[Paraquat affects reactive oxygen species metabolic process] which results in increased abundance of Reactive Oxygen Species], in Neurons, Cell Line, Tumor, Cytosol (PMID 33383311)
- the compound inhibits the reaction [Paraquat affects regulation of mitochondrial membrane potential], in Neurons, Cell Line, Tumor, Mitochondria (PMID 33383311)
- the compound inhibits the reaction [Paraquat results in increased release of cytochrome c from mitochondria], in Neurons, Cell Line, Tumor, Mitochondria (PMID 33383311)

Compound: oren gedoku to (MeSH C061676)
